Methylenetetrahydrofolate reductase (gene MTHFR, UniProt Q5I598, BMDBP00906)

Organism: Bos taurus
Type: enzyme
EC: 1.5.1.53
General function: Amino acid transport and metabolism
Specific function: Catalyzes the conversion of 5,10-methylenetetrahydrofolate to 5-methyltetrahydrofolate, a co-substrate for homocysteine remethylation to methionine.

Reactions
5,10-Methylene-THF + NADH => 5-Methyltetrahydrofolic acid + NAD

Pathways
Folate Metabolism (SMP0087196); Methionine Metabolism (SMP0087249); One-carbon metabolism; Tetrahydrofolate interconversion

Associated metabolites
NADP; NAD; FAD